Reaction: CYP73A1 + 3-Hydroxy-2-naphthoic acid <-> Enzyme-inhibitor complex (SABIO-RK)

Helianthus tuberosus: trans-cinnamate 4-monooxygenase (EC 1.14.14.91), CYP73A1 (Q04468). Source: Design of fluorescent substrates and potent inhibitors of CYP73As, P450s that catalyze 4-hydroxylation of cinnamic acid in higher plants (PMID 9398253).
  - 3-Hydroxy-2-naphthoic acid + CYP73A1 => Enzyme-inhibitor complex; tissue tuber